DAAM1 (dishevelled associated activator of morphogenesis 1)
Signalling relations curated in SPIKE. Organism: Homo sapiens.

Member of: DAAMs (family)
Upstream: DVL1 activates (+) DAAM1 by physical interaction [Habas 2001, PMID 11779461]
Downstream: DAAM1 activates (+) DVL1 by physical interaction [Habas 2001, PMID 11779461]
Downstream: DAAM1 activates (+) PFN1 by physical interaction [Sato 2006, PMID 17021034]
Downstream: DAAM1 activates (+) RHOA [Tsuji 2010, PMID 20810787]
Interacts with: PRPF40A (IP) [PMID 15231748, 16713569]; ARHGEF19 (IP) [PMID 18256687]; DVL1 [PMID 11779461]; DVL2 [PMID 11779461]; myosin II [PMID 20927366]; NLK [PMID 12556497]; RHOA [PMID 11779461]